Pectin degradation in Arabidopsis thaliana (Mouse-ear cress)

Class: Glycan metabolism

Sub-pathway: 2-dehydro-3-deoxy-D-gluconate from pectin
Step 1 of 5: Pectinesterase 1, gene PME1 (At1g53840), UniProt Q43867, EC 3.1.1.11
  [(1->4)-alpha-D-galacturonosyl methyl ester](n) + n H2O = [(1->4)-alpha-D-galacturonosyl](n) + n methanol + n H(+) [RHEA:22380]
  Location: Secreted, cell wall. Golgi apparatus membrane
  Function: Acts in the modification of cell walls via demethylesterification of cell wall pectin (By similarity). Demethylates protein phosphatase 2A (PP2A) that have been reversibly carboxymethylated by LCMT1. Acts as a negative regulators of genes involved in salt stress response (PubMed:28741704).
Step 1 of 5: Putative pectinesterase 10, gene PME10 (At2g19150), UniProt O64479, EC 3.1.1.11
  [(1->4)-alpha-D-galacturonosyl methyl ester](n) + n H2O = [(1->4)-alpha-D-galacturonosyl](n) + n methanol + n H(+) [RHEA:22380]
  Location: Secreted, cell wall
Step 1 of 5: Putative pectinesterase 11, gene PME11 (At2g21610), UniProt Q9SIJ9, EC 3.1.1.11
  [(1->4)-alpha-D-galacturonosyl methyl ester](n) + n H2O = [(1->4)-alpha-D-galacturonosyl](n) + n methanol + n H(+) [RHEA:22380]
  Location: Membrane; Single-pass membrane protein
  Function: Acts in the modification of cell walls via demethylesterification of cell wall pectin.
Step 1 of 5: Probable pectinesterase/pectinesterase inhibitor 12, gene PME12 (At2g26440), UniProt O48711, EC 3.1.1.11
  [(1->4)-alpha-D-galacturonosyl methyl ester](n) + n H2O = [(1->4)-alpha-D-galacturonosyl](n) + n methanol + n H(+) [RHEA:22380]
  Location: Secreted, cell wall
  Function: Acts in the modification of cell walls via demethylesterification of cell wall pectin.
Step 1 of 5: Probable pectinesterase/pectinesterase inhibitor 13, gene PME13 (At2g26450), UniProt Q7Y201, EC 3.1.1.11
  [(1->4)-alpha-D-galacturonosyl methyl ester](n) + n H2O = [(1->4)-alpha-D-galacturonosyl](n) + n methanol + n H(+) [RHEA:22380]
  Location: Membrane; Single-pass membrane protein
  Function: Acts in the modification of cell walls via demethylesterification of cell wall pectin.
Step 1 of 5: Putative pectinesterase 14, gene PME14 (At2g36700), UniProt Q9ZQA4, EC 3.1.1.11
  [(1->4)-alpha-D-galacturonosyl methyl ester](n) + n H2O = [(1->4)-alpha-D-galacturonosyl](n) + n methanol + n H(+) [RHEA:22380]
  Location: Secreted, cell wall
  Function: Acts in the modification of cell walls via demethylesterification of cell wall pectin.
Step 1 of 5: Probable pectinesterase 15, gene PME15 (At2g36710), UniProt Q9ZQA3, EC 3.1.1.11
  [(1->4)-alpha-D-galacturonosyl methyl ester](n) + n H2O = [(1->4)-alpha-D-galacturonosyl](n) + n methanol + n H(+) [RHEA:22380]
  Location: Secreted, cell wall
Step 1 of 5: Probable pectinesterase/pectinesterase inhibitor 16, gene PME16 (At2g43050), UniProt Q9SKX2, EC 3.1.1.11
  [(1->4)-alpha-D-galacturonosyl methyl ester](n) + n H2O = [(1->4)-alpha-D-galacturonosyl](n) + n methanol + n H(+) [RHEA:22380]
  Location: Secreted, cell wall
  Function: Acts in the modification of cell walls via demethylesterification of cell wall pectin.
Step 1 of 5: Probable pectinesterase/pectinesterase inhibitor 17, gene PME17 (At2g45220), UniProt O22149, EC 3.1.1.11
  [(1->4)-alpha-D-galacturonosyl methyl ester](n) + n H2O = [(1->4)-alpha-D-galacturonosyl](n) + n methanol + n H(+) [RHEA:22380]
  Location: Secreted, cell wall
  Function: Acts in the modification of cell walls via demethylesterification of cell wall pectin.
Step 1 of 5: Pectinesterase/pectinesterase inhibitor 18, gene PME18 (At1g11580), UniProt Q1JPL7, EC 3.1.1.11, 3.2.2.22
  [(1->4)-alpha-D-galacturonosyl methyl ester](n) + n H2O = [(1->4)-alpha-D-galacturonosyl](n) + n methanol + n H(+) [RHEA:22380]
  Endohydrolysis of the N-glycosidic bond at one specific adenosine on the 28S rRNA.
  Location: Secreted, cell wall
Step 1 of 5: Probable pectinesterase/pectinesterase inhibitor 19, gene PME19 (At1g11590), UniProt Q84JX1, EC 3.1.1.11
  [(1->4)-alpha-D-galacturonosyl methyl ester](n) + n H2O = [(1->4)-alpha-D-galacturonosyl](n) + n methanol + n H(+) [RHEA:22380]
  Location: Secreted, cell wall
  Function: Acts in the modification of cell walls via demethylesterification of cell wall pectin.
Step 1 of 5: Pectinesterase 2, gene PME2 (At1g53830), UniProt Q42534, EC 3.1.1.11
  [(1->4)-alpha-D-galacturonosyl methyl ester](n) + n H2O = [(1->4)-alpha-D-galacturonosyl](n) + n methanol + n H(+) [RHEA:22380]
  Location: Secreted, cell wall
Step 1 of 5: Probable pectinesterase/pectinesterase inhibitor 20, gene PME20 (At2g47550), UniProt O22256, EC 3.1.1.11
  [(1->4)-alpha-D-galacturonosyl methyl ester](n) + n H2O = [(1->4)-alpha-D-galacturonosyl](n) + n methanol + n H(+) [RHEA:22380]
  Location: Secreted, cell wall
  Function: Acts in the modification of cell walls via demethylesterification of cell wall pectin.
Step 1 of 5: Probable pectinesterase/pectinesterase inhibitor 21, gene PME21 (At3g05610), UniProt Q8GX86, EC 3.1.1.11
  [(1->4)-alpha-D-galacturonosyl methyl ester](n) + n H2O = [(1->4)-alpha-D-galacturonosyl](n) + n methanol + n H(+) [RHEA:22380]
  Location: Membrane; Single-pass membrane protein
Step 1 of 5: Putative pectinesterase/pectinesterase inhibitor 22, gene PME22 (At3g05620), UniProt Q9M9W7, EC 3.1.1.11
  [(1->4)-alpha-D-galacturonosyl methyl ester](n) + n H2O = [(1->4)-alpha-D-galacturonosyl](n) + n methanol + n H(+) [RHEA:22380]
  Location: Secreted, cell wall
  Function: Acts in the modification of cell walls via demethylesterification of cell wall pectin.
Step 1 of 5: Probable pectinesterase/pectinesterase inhibitor 23, gene PME23 (At3g06830), UniProt Q8GXA1, EC 3.1.1.11
  [(1->4)-alpha-D-galacturonosyl methyl ester](n) + n H2O = [(1->4)-alpha-D-galacturonosyl](n) + n methanol + n H(+) [RHEA:22380]
  Location: Secreted, cell wall
  Function: Acts in the modification of cell walls via demethylesterification of cell wall pectin.
Step 1 of 5: Putative pectinesterase/pectinesterase inhibitor 24, gene PME24 (At3g10710), UniProt Q9SG77, EC 3.1.1.11
  [(1->4)-alpha-D-galacturonosyl methyl ester](n) + n H2O = [(1->4)-alpha-D-galacturonosyl](n) + n methanol + n H(+) [RHEA:22380]
  Location: Membrane; Single-pass membrane protein
  Function: Acts in the modification of cell walls via demethylesterification of cell wall pectin.
Step 1 of 5: Probable pectinesterase/pectinesterase inhibitor 25, gene PME25 (At3g10720), UniProt Q94CB1, EC 3.1.1.11
  [(1->4)-alpha-D-galacturonosyl methyl ester](n) + n H2O = [(1->4)-alpha-D-galacturonosyl](n) + n methanol + n H(+) [RHEA:22380]
  Location: Secreted, cell wall
  Function: Acts in the modification of cell walls via demethylesterification of cell wall pectin.
Step 1 of 5: Putative pectinesterase/pectinesterase inhibitor 26, gene PME26 (At3g14300), UniProt Q9LUL8, EC 3.1.1.11
  [(1->4)-alpha-D-galacturonosyl methyl ester](n) + n H2O = [(1->4)-alpha-D-galacturonosyl](n) + n methanol + n H(+) [RHEA:22380]
  Location: Membrane; Single-pass membrane protein
Step 1 of 5: Putative pectinesterase/pectinesterase inhibitor 28, gene PME28 (At5g27870), UniProt Q3E8Z8, EC 3.1.1.11
  [(1->4)-alpha-D-galacturonosyl methyl ester](n) + n H2O = [(1->4)-alpha-D-galacturonosyl](n) + n methanol + n H(+) [RHEA:22380]
  Location: Membrane; Single-pass membrane protein
Step 1 of 5: Probable pectinesterase 29, gene PME29 (At3g24130), UniProt Q4PSN0, EC 3.1.1.11
  [(1->4)-alpha-D-galacturonosyl methyl ester](n) + n H2O = [(1->4)-alpha-D-galacturonosyl](n) + n methanol + n H(+) [RHEA:22380]
  Location: Secreted, cell wall
Step 1 of 5: Pectinesterase/pectinesterase inhibitor 3, gene PME3 (At3g14310), UniProt O49006, EC 3.1.1.11
  [(1->4)-alpha-D-galacturonosyl methyl ester](n) + n H2O => [(1->4)-alpha-D-galacturonosyl](n) + n methanol + n H(+) [RHEA:22380] PMID:26183897
  Regulation: Regulated negatively by pectinesterase inhibitors (e.g. PMEI3, PMEI4, PMEI7 and PMEI9) in a pH-dependent manner, mainly in slightly acidic conditions (pH 6.0 and 5.0), especially in dark-grown hypocotyls; this processus relies on changes in the protonation of amino acids involved in intermolecular and intramolecular interactions.
  Location: Secreted, extracellular space, apoplast. Secreted, cell wall
  Function: Acts in the modification of cell walls via demethylesterification of cell wall pectin (PubMed:21171891, PubMed:26183897). Required for zinc Zn(2+) homeostasis and to monitor Zn(2+) influence on cell wall-controlled growth processes such as root cell elongation (PubMed:23826687). Monitors seed germination and favors root hairs production (PubMed:28375469). Prevents cruciferin seed storage proteins activity, but promotes the expression of genes involved in cell wall organization and remodeling as well as genes involved in lipid and protein metabolism, during post-germinative growth of seedlings (PubMed:28375469). Confers sensitivity to Zn(2+) when overexpressed (PubMed:23826687). Acts as a susceptibility factor required for the initial colonization of the host tissue by virulent pathogens including Botrytis cinerea and Pectobacterium carotovorum, probably by facilitating cell wall pectine degradation by pathogen pectic enzymes after its demethylesterification (PubMed:21171891).
  Evidence for the pathway: curator inference
Step 1 of 5: Probable pectinesterase 30, gene PME30 (At3g27980), UniProt Q3EAY9, EC 3.1.1.11
  [(1->4)-alpha-D-galacturonosyl methyl ester](n) + n H2O = [(1->4)-alpha-D-galacturonosyl](n) + n methanol + n H(+) [RHEA:22380]
  Location: Secreted, cell wall
  Function: Acts in the modification of cell walls via demethylesterification of cell wall pectin.
Step 1 of 5: Pectinesterase 31, gene PME31 (At3g29090), UniProt Q9LVQ0, EC 3.1.1.11
  [(1->4)-alpha-D-galacturonosyl methyl ester](n) + n H2O = [(1->4)-alpha-D-galacturonosyl](n) + n methanol + n H(+) [RHEA:22380] PMID:18936961
  Regulation: Does not require salt for activity. Not inhibited by kiwi pectin methylesterase inhibitor (PMEI).
Step 1 of 5: Probable pectinesterase/pectinesterase inhibitor 32, gene PME32 (At3g43270), UniProt Q9LXK7, EC 3.1.1.11
  [(1->4)-alpha-D-galacturonosyl methyl ester](n) + n H2O = [(1->4)-alpha-D-galacturonosyl](n) + n methanol + n H(+) [RHEA:22380]
  Location: Secreted, cell wall
Step 1 of 5: Probable pectinesterase/pectinesterase inhibitor 33, gene PME33 (At3g47400), UniProt Q9STY3, EC 3.1.1.11
  [(1->4)-alpha-D-galacturonosyl methyl ester](n) + n H2O = [(1->4)-alpha-D-galacturonosyl](n) + n methanol + n H(+) [RHEA:22380]
  Location: Secreted, cell wall
Step 1 of 5: Probable pectinesterase/pectinesterase inhibitor 34, gene PME34 (At3g49220), UniProt Q9M3B0, EC 3.1.1.11
  [(1->4)-alpha-D-galacturonosyl methyl ester](n) + n H2O = [(1->4)-alpha-D-galacturonosyl](n) + n methanol + n H(+) [RHEA:22380]
  Location: Membrane; Single-pass membrane protein
  Function: Acts in the modification of cell walls via demethylesterification of cell wall pectin.
Step 1 of 5: Probable pectinesterase/pectinesterase inhibitor 35, gene PME35 (At3g59010), UniProt Q9LYT5, EC 3.1.1.11
  [(1->4)-alpha-D-galacturonosyl methyl ester](n) + n H2O = [(1->4)-alpha-D-galacturonosyl](n) + n methanol + n H(+) [RHEA:22380]
  Location: Secreted, cell wall
Step 1 of 5: Probable pectinesterase/pectinesterase inhibitor 36, gene PME36 (At3g60730), UniProt Q84R10, EC 3.1.1.11
  [(1->4)-alpha-D-galacturonosyl methyl ester](n) + n H2O = [(1->4)-alpha-D-galacturonosyl](n) + n methanol + n H(+) [RHEA:22380]
  Location: Secreted, cell wall
  Function: Acts in the modification of cell walls via demethylesterification of cell wall pectin.
Step 1 of 5: Putative pectinesterase/pectinesterase inhibitor 38, gene PME38 (At4g00190), UniProt O81320, EC 3.1.1.11
  [(1->4)-alpha-D-galacturonosyl methyl ester](n) + n H2O = [(1->4)-alpha-D-galacturonosyl](n) + n methanol + n H(+) [RHEA:22380]
  Location: Secreted, cell wall
  Function: Acts in the modification of cell walls via demethylesterification of cell wall pectin.
Step 1 of 5: Probable pectinesterase/pectinesterase inhibitor 39, gene PME39 (At4g02300), UniProt O81415, EC 3.1.1.11
  [(1->4)-alpha-D-galacturonosyl methyl ester](n) + n H2O = [(1->4)-alpha-D-galacturonosyl](n) + n methanol + n H(+) [RHEA:22380]
  Location: Secreted, cell wall
  Function: Acts in the modification of cell walls via demethylesterification of cell wall pectin.
Step 1 of 5: Pectinesterase 4, gene PME4 (At2g47030), UniProt O80722, EC 3.1.1.11
  [(1->4)-alpha-D-galacturonosyl methyl ester](n) + n H2O = [(1->4)-alpha-D-galacturonosyl](n) + n methanol + n H(+) [RHEA:22380]
  Location: Secreted, cell wall
  Function: Acts in the modification of cell walls via demethylesterification of cell wall pectin. Plays an important role in growth of pollen tubes in female floral tissues, possibly via enhancing the interaction between the pollen tube and female floral tissues by modification of the cell walls.
Step 1 of 5: Probable pectinesterase/pectinesterase inhibitor 40, gene PME40 (At4g02320), UniProt O81301, EC 3.1.1.11
  [(1->4)-alpha-D-galacturonosyl methyl ester](n) + n H2O = [(1->4)-alpha-D-galacturonosyl](n) + n methanol + n H(+) [RHEA:22380]
  Location: Secreted, cell wall
Step 1 of 5: Probable pectinesterase/pectinesterase inhibitor 41, gene PME41 (At4g02330), UniProt Q8RXK7, EC 3.1.1.11
  [(1->4)-alpha-D-galacturonosyl methyl ester](n) + n H2O = [(1->4)-alpha-D-galacturonosyl](n) + n methanol + n H(+) [RHEA:22380]
  Location: Secreted, cell wall
Step 1 of 5: Probable pectinesterase/pectinesterase inhibitor 42, gene PME42 (At4g03930), UniProt Q1PEC0, EC 3.1.1.11
  [(1->4)-alpha-D-galacturonosyl methyl ester](n) + n H2O = [(1->4)-alpha-D-galacturonosyl](n) + n methanol + n H(+) [RHEA:22380]
  Location: Secreted, cell wall
  Function: Acts in the modification of cell walls via demethylesterification of cell wall pectin.
Step 1 of 5: Putative pectinesterase/pectinesterase inhibitor 43, gene PME43 (At4g15980), UniProt O23447, EC 3.1.1.11
  [(1->4)-alpha-D-galacturonosyl methyl ester](n) + n H2O = [(1->4)-alpha-D-galacturonosyl](n) + n methanol + n H(+) [RHEA:22380]
  Location: Secreted, cell wall
  Function: Acts in the modification of cell walls via demethylesterification of cell wall pectin.
Step 1 of 5: Probable pectinesterase/pectinesterase inhibitor 44, gene PME44 (At4g33220), UniProt Q9SMY7, EC 3.1.1.11
  [(1->4)-alpha-D-galacturonosyl methyl ester](n) + n H2O = [(1->4)-alpha-D-galacturonosyl](n) + n methanol + n H(+) [RHEA:22380]
  Location: Secreted, cell wall
Step 1 of 5: Putative pectinesterase/pectinesterase inhibitor 45, gene PME45 (At4g33230), UniProt Q9SMY6, EC 3.1.1.11
  [(1->4)-alpha-D-galacturonosyl methyl ester](n) + n H2O = [(1->4)-alpha-D-galacturonosyl](n) + n methanol + n H(+) [RHEA:22380]
  Location: Membrane; Single-pass membrane protein
  Function: Acts in the modification of cell walls via demethylesterification of cell wall pectin.
Step 1 of 5: Probable pectinesterase/pectinesterase inhibitor 46, gene PME46 (At5g04960), UniProt Q9FF78, EC 3.1.1.11
  [(1->4)-alpha-D-galacturonosyl methyl ester](n) + n H2O = [(1->4)-alpha-D-galacturonosyl](n) + n methanol + n H(+) [RHEA:22380]
  Location: Membrane; Single-pass membrane protein
Step 1 of 5: Probable pectinesterase/pectinesterase inhibitor 47, gene PME47 (At5g04970), UniProt Q9FF77, EC 3.1.1.11
  [(1->4)-alpha-D-galacturonosyl methyl ester](n) + n H2O = [(1->4)-alpha-D-galacturonosyl](n) + n methanol + n H(+) [RHEA:22380]
  Location: Secreted, cell wall
Step 1 of 5: Probable pectinesterase 48, gene PME48 (At5g07410), UniProt Q9LY19, EC 3.1.1.11
  [(1->4)-alpha-D-galacturonosyl methyl ester](n) + n H2O = [(1->4)-alpha-D-galacturonosyl](n) + n methanol + n H(+) [RHEA:22380]
  Location: Secreted, cell wall
  Function: Acts in the modification of cell walls via demethylesterification of cell wall pectin.
Step 1 of 5: Probable pectinesterase 49, gene PME49 (At5g07420), UniProt Q9LY18, EC 3.1.1.11
  [(1->4)-alpha-D-galacturonosyl methyl ester](n) + n H2O = [(1->4)-alpha-D-galacturonosyl](n) + n methanol + n H(+) [RHEA:22380]
  Location: Secreted, cell wall
Step 1 of 5: Pectinesterase 5, gene PME5 (At2g47040), UniProt Q5MFV8, EC 3.1.1.11
  [(1->4)-alpha-D-galacturonosyl methyl ester](n) + n H2O => [(1->4)-alpha-D-galacturonosyl](n) + n methanol + n H(+) [RHEA:22380] PMID:15659637
  Location: Cell membrane. Secreted, cell wall. Golgi apparatus membrane
Step 1 of 5: Probable pectinesterase 50, gene PME50 (At5g07430), UniProt Q9LY17, EC 3.1.1.11
  [(1->4)-alpha-D-galacturonosyl methyl ester](n) + n H2O = [(1->4)-alpha-D-galacturonosyl](n) + n methanol + n H(+) [RHEA:22380]
  Location: Secreted, cell wall
  Function: Acts in the modification of cell walls via demethylesterification of cell wall pectin.
Step 1 of 5: Probable pectinesterase/pectinesterase inhibitor 51, gene PME51 (At5g09760), UniProt Q9LXD9, EC 3.1.1.11
  [(1->4)-alpha-D-galacturonosyl methyl ester](n) + n H2O = [(1->4)-alpha-D-galacturonosyl](n) + n methanol + n H(+) [RHEA:22380]
  Location: Secreted, cell wall
  Function: Acts in the modification of cell walls via demethylesterification of cell wall pectin.
Step 1 of 5: Putative pectinesterase 52, gene PME52 (At5g26810), UniProt O04953, EC 3.1.1.11
  [(1->4)-alpha-D-galacturonosyl methyl ester](n) + n H2O = [(1->4)-alpha-D-galacturonosyl](n) + n methanol + n H(+) [RHEA:22380]
  Location: Secreted, cell wall
Step 1 of 5: Probable pectinesterase 53, gene PME53 (At5g19730), UniProt Q8VYZ3, EC 3.1.1.11
  [(1->4)-alpha-D-galacturonosyl methyl ester](n) + n H2O = [(1->4)-alpha-D-galacturonosyl](n) + n methanol + n H(+) [RHEA:22380]
  Location: Secreted, cell wall
Step 1 of 5: Probable pectinesterase/pectinesterase inhibitor 54, gene PME54 (At5g20860), UniProt Q3E989, EC 3.1.1.11
  [(1->4)-alpha-D-galacturonosyl methyl ester](n) + n H2O = [(1->4)-alpha-D-galacturonosyl](n) + n methanol + n H(+) [RHEA:22380]
  Location: Secreted, cell wall
Step 1 of 5: Probable pectinesterase 55, gene PME55 (At5g18990), UniProt Q3E9D3, EC 3.1.1.11
  [(1->4)-alpha-D-galacturonosyl methyl ester](n) + n H2O = [(1->4)-alpha-D-galacturonosyl](n) + n methanol + n H(+) [RHEA:22380]
  Location: Secreted, cell wall
Step 1 of 5: Probable pectinesterase 56, gene PME56 (At1g11370), UniProt Q4PT34, EC 3.1.1.11
  [(1->4)-alpha-D-galacturonosyl methyl ester](n) + n H2O = [(1->4)-alpha-D-galacturonosyl](n) + n methanol + n H(+) [RHEA:22380]
  Location: Secreted, cell wall
  Function: Acts in the modification of cell walls via demethylesterification of cell wall pectin.
Step 1 of 5: Putative pectinesterase 57, gene PME57 (At1g44980), UniProt Q9MAL0, EC 3.1.1.11
  [(1->4)-alpha-D-galacturonosyl methyl ester](n) + n H2O = [(1->4)-alpha-D-galacturonosyl](n) + n methanol + n H(+) [RHEA:22380]
Step 1 of 5: Probable pectinesterase/pectinesterase inhibitor 58, gene PME58 (At5g49180), UniProt Q9FJ21, EC 3.1.1.11
  [(1->4)-alpha-D-galacturonosyl methyl ester](n) + n H2O = [(1->4)-alpha-D-galacturonosyl](n) + n methanol + n H(+) [RHEA:22380]
  Location: Secreted, cell wall
Step 1 of 5: Probable pectinesterase/pectinesterase inhibitor 59, gene PME59 (At5g51490), UniProt Q9FHN5, EC 3.1.1.11
  [(1->4)-alpha-D-galacturonosyl methyl ester](n) + n H2O = [(1->4)-alpha-D-galacturonosyl](n) + n methanol + n H(+) [RHEA:22380]
  Location: Secreted, cell wall
Step 1 of 5: Probable pectinesterase/pectinesterase inhibitor 6, gene PME6 (At1g23200), UniProt O49298, EC 3.1.1.11
  [(1->4)-alpha-D-galacturonosyl methyl ester](n) + n H2O = [(1->4)-alpha-D-galacturonosyl](n) + n methanol + n H(+) [RHEA:22380]
  Location: Secreted, cell wall
Step 1 of 5: Probable pectinesterase/pectinesterase inhibitor 60, gene PME60 (At5g51500), UniProt Q9FHN4, EC 3.1.1.11
  [(1->4)-alpha-D-galacturonosyl methyl ester](n) + n H2O = [(1->4)-alpha-D-galacturonosyl](n) + n methanol + n H(+) [RHEA:22380]
  Location: Secreted, cell wall
Step 1 of 5: Probable pectinesterase/pectinesterase inhibitor 61, gene PME61 (At5g53370), UniProt Q9FK05, EC 3.1.1.11
  [(1->4)-alpha-D-galacturonosyl methyl ester](n) + n H2O = [(1->4)-alpha-D-galacturonosyl](n) + n methanol + n H(+) [RHEA:22380]
  Location: Membrane; Single-pass membrane protein
Step 1 of 5: Putative pectinesterase 63, gene PME63 (At5g61680), UniProt Q9FKF3, EC 3.1.1.11
  [(1->4)-alpha-D-galacturonosyl methyl ester](n) + n H2O = [(1->4)-alpha-D-galacturonosyl](n) + n methanol + n H(+) [RHEA:22380]
  Location: Secreted, cell wall
Step 1 of 5: Probable pectinesterase/pectinesterase inhibitor 64, gene PME64 (At5g64640), UniProt Q8L7Q7, EC 3.1.1.11
  [(1->4)-alpha-D-galacturonosyl methyl ester](n) + n H2O = [(1->4)-alpha-D-galacturonosyl](n) + n methanol + n H(+) [RHEA:22380]
  Location: Membrane; Single-pass membrane protein
  Function: Acts in the modification of cell walls via demethylesterification of cell wall pectin.
Step 1 of 5: Probable pectinesterase 66, gene PME66 (At2g47280), UniProt Q4PSQ5, EC 3.1.1.11
  [(1->4)-alpha-D-galacturonosyl methyl ester](n) + n H2O = [(1->4)-alpha-D-galacturonosyl](n) + n methanol + n H(+) [RHEA:22380]
  Location: Secreted, cell wall
  Function: Acts in the modification of cell walls via demethylesterification of cell wall pectin.
Step 1 of 5: Probable pectinesterase 67, gene PME67 (At3g17060), UniProt Q9LSP1, EC 3.1.1.11
  [(1->4)-alpha-D-galacturonosyl methyl ester](n) + n H2O = [(1->4)-alpha-D-galacturonosyl](n) + n methanol + n H(+) [RHEA:22380]
  Location: Secreted, cell wall
  Function: Acts in the modification of cell walls via demethylesterification of cell wall pectin.
Step 1 of 5: Probable pectinesterase 68, gene PME68 (At5g47500), UniProt Q8LPF3, EC 3.1.1.11
  [(1->4)-alpha-D-galacturonosyl methyl ester](n) + n H2O = [(1->4)-alpha-D-galacturonosyl](n) + n methanol + n H(+) [RHEA:22380]
  Location: Secreted, cell wall
Step 1 of 5: Probable pectinesterase/pectinesterase inhibitor 7, gene PME7 (At1g02810), UniProt Q9SRX4, EC 3.1.1.11
  [(1->4)-alpha-D-galacturonosyl methyl ester](n) + n H2O = [(1->4)-alpha-D-galacturonosyl](n) + n methanol + n H(+) [RHEA:22380]
  Location: Secreted, cell wall
Step 1 of 5: Probable pectinesterase 8, gene PME8 (At1g05310), UniProt O23038, EC 3.1.1.11
  [(1->4)-alpha-D-galacturonosyl methyl ester](n) + n H2O = [(1->4)-alpha-D-galacturonosyl](n) + n methanol + n H(+) [RHEA:22380]
  Location: Secreted, cell wall
Step 1 of 5: Pectinesterase PPME1, gene PPME1 (At1g69940), UniProt Q84WM7, EC 3.1.1.11
  [(1->4)-alpha-D-galacturonosyl methyl ester](n) + n H2O => [(1->4)-alpha-D-galacturonosyl](n) + n methanol + n H(+) [RHEA:22380] PMID:16564517
  Location: Endoplasmic reticulum. Golgi apparatus. Secreted, cell wall
Step 1 of 5: Pectinesterase QRT1, gene QRT1 (At5g55590), UniProt Q9FM79, EC 3.1.1.11
  [(1->4)-alpha-D-galacturonosyl methyl ester](n) + n H2O = [(1->4)-alpha-D-galacturonosyl](n) + n methanol + n H(+) [RHEA:22380] PMID:16980565, PMID:9744097
  Location: Secreted, cell wall
  Function: Pectinesterase required for cell type-specific pectin degradation to separate microspores.
  Evidence for the pathway: experimental (PMID:16980565, PMID:9744097)
Step 1 of 5: Probable pectinesterase/pectinesterase inhibitor VGDH2, gene VGDH2 (At3g62170), UniProt Q5MFV6, EC 3.1.1.11
  [(1->4)-alpha-D-galacturonosyl methyl ester](n) + n H2O = [(1->4)-alpha-D-galacturonosyl](n) + n methanol + n H(+) [RHEA:22380]
  Location: Secreted, cell wall
Step 2 of 5: Probable pectate lyase 3, gene AT59 (At1g14420), UniProt Q9M9S2, EC 4.2.2.2
  Eliminative cleavage of (1->4)-alpha-D-galacturonan to give oligosaccharides with 4-deoxy-alpha-D-galact-4-enuronosyl groups at their non-reducing ends.
  Cofactors: Ca(2+)
  Evidence for the pathway: curator inference
Step 2 of 5: Probable pectate lyase 1, gene At1g04680, UniProt Q940Q1, EC 4.2.2.2
  Eliminative cleavage of (1->4)-alpha-D-galacturonan to give oligosaccharides with 4-deoxy-alpha-D-galact-4-enuronosyl groups at their non-reducing ends.
  Cofactors: Ca(2+)
Step 2 of 5: Putative pectate lyase 2, gene At1g11920, UniProt O65388, EC 4.2.2.2
  Eliminative cleavage of (1->4)-alpha-D-galacturonan to give oligosaccharides with 4-deoxy-alpha-D-galact-4-enuronosyl groups at their non-reducing ends.
  Cofactors: Ca(2+)
Step 2 of 5: Probable pectate lyase 4, gene At1g30350, UniProt Q9C8G4, EC 4.2.2.2
  Eliminative cleavage of (1->4)-alpha-D-galacturonan to give oligosaccharides with 4-deoxy-alpha-D-galact-4-enuronosyl groups at their non-reducing ends.
  Cofactors: Ca(2+)
Step 2 of 5: Probable pectate lyase 5, gene At1g67750, UniProt Q9FXD8, EC 4.2.2.2
  Eliminative cleavage of (1->4)-alpha-D-galacturonan to give oligosaccharides with 4-deoxy-alpha-D-galact-4-enuronosyl groups at their non-reducing ends.
  Cofactors: Ca(2+)
Step 2 of 5: Probable pectate lyase 6, gene At2g02720, UniProt O64510, EC 4.2.2.2
  Eliminative cleavage of (1->4)-alpha-D-galacturonan to give oligosaccharides with 4-deoxy-alpha-D-galact-4-enuronosyl groups at their non-reducing ends.
  Cofactors: Ca(2+)
Step 2 of 5: Probable pectate lyase 7, gene At3g01270, UniProt Q9SRH4, EC 4.2.2.2
  Eliminative cleavage of (1->4)-alpha-D-galacturonan to give oligosaccharides with 4-deoxy-alpha-D-galact-4-enuronosyl groups at their non-reducing ends.
  Cofactors: Ca(2+)
Step 2 of 5: Probable pectate lyase 8, gene At3g07010, UniProt Q9M8Z8, EC 4.2.2.2
  Eliminative cleavage of (1->4)-alpha-D-galacturonan to give oligosaccharides with 4-deoxy-alpha-D-galact-4-enuronosyl groups at their non-reducing ends.
  Cofactors: Ca(2+)
Step 2 of 5: Probable pectate lyase 9, gene At3g24230, UniProt Q9LRM5, EC 4.2.2.2
  Eliminative cleavage of (1->4)-alpha-D-galacturonan to give oligosaccharides with 4-deoxy-alpha-D-galact-4-enuronosyl groups at their non-reducing ends.
  Cofactors: Ca(2+)
Step 2 of 5: Probable pectate lyase 10, gene At3g24670, UniProt Q9LJ42, EC 4.2.2.2
  Eliminative cleavage of (1->4)-alpha-D-galacturonan to give oligosaccharides with 4-deoxy-alpha-D-galact-4-enuronosyl groups at their non-reducing ends.
  Cofactors: Ca(2+)
Step 2 of 5: Putative pectate lyase 11, gene At3g27400, UniProt Q9LTZ0, EC 4.2.2.2
  Eliminative cleavage of (1->4)-alpha-D-galacturonan to give oligosaccharides with 4-deoxy-alpha-D-galact-4-enuronosyl groups at their non-reducing ends.
  Cofactors: Ca(2+)
Step 2 of 5: Probable pectate lyase 12, gene At3g53190, UniProt Q9SCP2, EC 4.2.2.2
  Eliminative cleavage of (1->4)-alpha-D-galacturonan to give oligosaccharides with 4-deoxy-alpha-D-galact-4-enuronosyl groups at their non-reducing ends.
  Cofactors: Ca(2+)
Step 2 of 5: Putative pectate lyase 14, gene At4g13210, UniProt Q9SVQ6, EC 4.2.2.2
  Eliminative cleavage of (1->4)-alpha-D-galacturonan to give oligosaccharides with 4-deoxy-alpha-D-galact-4-enuronosyl groups at their non-reducing ends.
  Cofactors: Ca(2+)
Step 2 of 5: Probable pectate lyase 15, gene At4g13710, UniProt Q944R1, EC 4.2.2.2
  Eliminative cleavage of (1->4)-alpha-D-galacturonan to give oligosaccharides with 4-deoxy-alpha-D-galact-4-enuronosyl groups at their non-reducing ends.
  Cofactors: Ca(2+)
Step 2 of 5: Probable pectate lyase 16, gene At4g22080, UniProt O65456, EC 4.2.2.2
  Eliminative cleavage of (1->4)-alpha-D-galacturonan to give oligosaccharides with 4-deoxy-alpha-D-galact-4-enuronosyl groups at their non-reducing ends.
  Cofactors: Ca(2+)
Step 2 of 5: Putative pectate lyase 17, gene At4g22090, UniProt O65457, EC 4.2.2.2
  Eliminative cleavage of (1->4)-alpha-D-galacturonan to give oligosaccharides with 4-deoxy-alpha-D-galact-4-enuronosyl groups at their non-reducing ends.
  Cofactors: Ca(2+)
Step 2 of 5: Probable pectate lyase 18, gene At4g24780, UniProt Q9C5M8, EC 4.2.2.2
  Eliminative cleavage of (1->4)-alpha-D-galacturonan to give oligosaccharides with 4-deoxy-alpha-D-galact-4-enuronosyl groups at their non-reducing ends.
  Cofactors: Ca(2+)
Step 2 of 5: Probable pectate lyase 19, gene At5g15110, UniProt Q9LFP5, EC 4.2.2.2
  Eliminative cleavage of (1->4)-alpha-D-galacturonan to give oligosaccharides with 4-deoxy-alpha-D-galact-4-enuronosyl groups at their non-reducing ends.
  Cofactors: Ca(2+)
Step 2 of 5: Probable pectate lyase 20, gene At5g48900, UniProt Q93WF1, EC 4.2.2.2
  Eliminative cleavage of (1->4)-alpha-D-galacturonan to give oligosaccharides with 4-deoxy-alpha-D-galact-4-enuronosyl groups at their non-reducing ends.
  Cofactors: Ca(2+)
Step 2 of 5: Putative pectate lyase 21, gene At5g55720, UniProt Q9FM66, EC 4.2.2.2
  Eliminative cleavage of (1->4)-alpha-D-galacturonan to give oligosaccharides with 4-deoxy-alpha-D-galact-4-enuronosyl groups at their non-reducing ends.
  Cofactors: Ca(2+)
Step 2 of 5: Probable pectate lyase 22, gene At5g63180, UniProt Q93Z25, EC 4.2.2.2
  Eliminative cleavage of (1->4)-alpha-D-galacturonan to give oligosaccharides with 4-deoxy-alpha-D-galact-4-enuronosyl groups at their non-reducing ends.
  Cofactors: Ca(2+)
Step 2 of 5: Probable pectate lyase 13, gene PMR6 (At3g54920), UniProt Q93Z04, EC 4.2.2.2
  Eliminative cleavage of (1->4)-alpha-D-galacturonan to give oligosaccharides with 4-deoxy-alpha-D-galact-4-enuronosyl groups at their non-reducing ends.
  Cofactors: Ca(2+)
  Location: Cell membrane; Lipid-anchor, GPI-anchor
